Ligand: deuruxolitinib
Type: synthetic organic, approved drug

Targets:
- Janus kinase 1 [JAK1] (inhibitor, inhibition; human)
- Janus kinase 2 [JAK2] (inhibitor, inhibition; human)